hsa-miR-3162-5p
Mus musculus, miRTarBase

Content: experimentally tested microRNA to target interactions; genes are those of the organism named

Weak evidence from HITS-CLIP聽, PMID 24038734 (1):
Itga11
